Type: protein
Organism: Homo sapiens

Curated causal relations that act on it:
SMO (Protein smoothened) up-regulates the activity of [this protein] (indirect).
  Evidence (PMID 16399502; Mus musculus, 3T3-L1 cell): In mammalian models [...] Hh signaling also inhibits mammalian adipogenesis. Hh signals elicit this function early in adipogenesis, upstream of PPARγ, potentially diverting preadipocytes as well as multipotent mesenchymal prescursors away from adipogenesis and toward osteogenesis. Hh may elicit these effects by inducing the expression of antiadipogenic transcription factors such as [this protein].

PML-RARalpha (fusion protein) up-regulates the activity of [this protein] by binding.
  Evidence (PMID 10938104; Mus musculus, BA/F3 cell): We provide evidence that GATA-2 can physically associate with PML-RARα. Functional experiments further demonstrated that this interaction has the capacity to render GATA-dependent transcription inducible by retinoic acid, raising the possibility that GATA target genes may be involved in the molecular pathogenesis of APL.

HRAS (GTPase HRas) up-regulates the activity of [this protein] by phosphorylation at Ser192 (PSTTGAAsPASSSAG) (indirect).
  Evidence (PMID 25056917; Homo sapiens): Oncogenic Ras enhanced S192-dependent GATA-2 phosphorylation, nuclear foci localization, and transcriptional activation. These studies define a mechanism that controls a key regulator of hematopoiesis and a dual mode of impairing GATA-2-dependent genetic networks: mutational disruption of chromatin occupancy yielding insufficient GATA-2, and oncogenic Ras-mediated amplification of GATA-2 activity

MAPK14 (Mitogen-activated protein kinase 14) up-regulates [this protein] by phosphorylation.
  Evidence (PMID 25056917; Homo sapiens): P38_ increases gata_2 activity at endogenous target genes by inducing gata_2 multi_site phosphorylation.

MAPK14 (Mitogen-activated protein kinase 14) up-regulates the activity of [this protein] by phosphorylation.
  Evidence (PMID 25056917; Homo sapiens, HEK-293 cell): P38α promotes multi‐site GATA‐2 phosphorylation, increasing its localization in nuclear foci enriched in an active form of RNA polymerase II and its capacity to regulate endogenous target genes.

ZC3H12A (Endoribonuclease ZC3H12A) up-regulates the quantity of [this protein] by post transcriptional regulation.
  Evidence (PMID 30842549; Homo sapiens, HEK-293 cell): Here, we show that Regnase-1 regulates self-renewal of HSPCs through modulating the stability of [this protein] and Tal1 mRNA

[this protein] ([this protein]) increases the expression of [this protein] by transcriptional regulation (indirect).
  Evidence (PMID 27545880; Homo sapiens): GATA-2 phosphorylation facilitates GATA-2 chromatin occupancy at GATA-2 target genes. GATA-2 stimulates [this protein] transcription through positive autoregulation

MECOM (Histone-lysine N-methyltransferase MECOM) increases the expression of [this protein] by transcriptional regulation.
  Evidence (PMID 15889140; Homo sapiens, HEL cell): Evi1 directly binds to the promoter region of GATA-2 and thus enhances the GATA-2 transcription.

INS (Insulin) down-regulates [this protein] (indirect).
  Evidence (PMID 15837948; Homo sapiens, monocyte): We show that insulin induces [this protein] phosphorylation on serine 401 in a pi-3k/akt-dependent manner. Insulin-dependent phosphorylation of serine 401 impairs [this protein] translocation to the nucleus and its dna binding activity

THR (protein family: THRA, THRB) down-regulates the activity of [this protein] by binding.
  Evidence (PMID 29407449; Homo sapiens, hypophysis): We found that the T3-bound TR inhibits this reporter construct driven by [this protein] alone, indicating that the target of T3-bound TR repression is [this protein].

THRA (Thyroid hormone receptor alpha) down-regulates the activity of [this protein] by binding.
  Evidence (PMID 29407449; Homo sapiens, hypophysis): We found that the T3-bound TR inhibits this reporter construct driven by [this protein] alone, indicating that the target of T3-bound TR repression is [this protein].

THRB (Thyroid hormone receptor beta) down-regulates the activity of [this protein] by binding.
  Evidence (PMID 29407449; Homo sapiens, hypophysis): We found that the T3-bound TR inhibits this reporter construct driven by [this protein] alone, indicating that the target of T3-bound TR repression is [this protein].

AKT (protein family: AKT1, AKT2, AKT3) down-regulates the activity of [this protein] by phosphorylation at Ser401 (QTRNRKMsNKSKKSK).
  Evidence (PMID 15837948; Homo sapiens, monocyte; PI-3K/Akt-dependent manner.): We show that insulin induces [this protein] phosphorylation on serine 401 in a pi-3k/akt-dependent manner. Insulin-dependent phosphorylation of serine 401 impairs [this protein] translocation to the nucleus and its dna binding activity

AKT1 (RAC-alpha serine/threonine-protein kinase) down-regulates [this protein] by phosphorylation at Ser401 (QTRNRKMsNKSKKSK).
  Evidence (PMID 15837948; Homo sapiens, monocyte; PI-3K/Akt-dependent manner.): We show that insulin induces [this protein] phosphorylation on serine 401 in a pi-3k/akt-dependent manner. Insulin-dependent phosphorylation of serine 401 impairs [this protein] translocation to the nucleus and its dna binding activity

CDK1 (Cyclin-dependent kinase 1) destabilizes [this protein] by phosphorylation at Thr176 (HLFGFPPtPPKEVSP).
  Evidence (PMID 25670854; Homo sapiens, HEK-293 cell): [this protein] contains a cell division control protein 4 (Cdc4) phosphodegron (CPD), a consensus motif for ubiquitylation by Fbw7, which includes Thr(176). Ectopic expression of Fbw7 destabilized [this protein] and promoted its proteasomal degradation. Substitution of threonine 176 to alanine in [this protein] inhibited binding with Fbw7, and the ubiquitylation and degradation of [this protein] by Fbw7 was suppressed. The CPD kinase, which mediates the phosphorylation of Thr(176), was cyclin B-cyclin-dependent kinase 1 (CDK1).

RAD21 (Double-strand-break repair protein rad21 homolog) down-regulates the activity of [this protein] by relocalization.
  Evidence (PMID 26607380; Homo sapiens, acute myeloid leukemia cell): Large-scale AML genome re-sequencing efforts have identified novel recurrently mutated genes, including the members of the cohesin complex (RAD21, SMC3, SMC1A, and STAG2), implicated in the pathogenesis of this disease.Using ATAC-seq, we determined that mutant cohesin lead to a state of elevated chromatin accessibility and higher predicted binding at transcription factor binding sites for ERG, [this protein], and RUNX1. Moreover, using ChIP-Seq, we formally demonstrated increased binding of [this protein] and RUNX1 to these sites. Finally, we demonstrated that knockdown of these three TFs in human HSPC can revert the differentiation block induced by mutant cohesin. These results support a model in which mutant cohesin impairs hematopoietic differentiation and enforces stem cell programs through the modulation of ERG, [this protein], and RUNX1 chromatin accessibility, expression, and activity.

GATA1 (Erythroid transcription factor) represses the expression of [this protein] by transcriptional regulation.
  Evidence (PMID 12432220; Homo sapiens): Closer examination revealed a cross-regulatory mechanism by which GATA-1 can control the expression of GATA-2 and vice versa, possibly via essential GATA binding sites in their cis-acting elements.In this model, GATA-2 activates GATA-1 gene expression, while GATA-1 represses GATA-2 gene expression.
  Evidence (PMID 21853041; Homo sapiens): GATA-2 induces the expression of GATA-1, which first activates its cofactor FOG-1, and then downregulates GATA-2 cooperatively with FOG-1.

NANOG (Homeobox protein NANOG) represses the expression of [this protein] by transcriptional regulation (indirect).
  Evidence (PMID 15983365; Homo sapiens, embryonic stem cell, embryonic carcinoma cell): Transfection of NANOG-specific small interfering RNAs reduced levels of NANOG transcript and protein and induced activation of the extraembryonic endoderm-associated genes GATA4, GATA6, LAMININ B1, and AFP as well as upregulation of trophectoderm-associated genes CDX2, [this protein], hCG-alpha, and hCG-beta.

SPI1 (Transcription factor PU.1) represses the expression of [this protein] by transcriptional regulation (indirect).
  Evidence (PMID 12433372; Homo sapiens): Using these progenitors and a conditionally activatable PU.1 protein, we show that PU.1 can negatively regulate expression of the GATA-2 gene.The above experiments suggested that PU.1 may physiologically downregulate the expression of the GATA-2 gene during the differentiation of myeloid progenitors into macrophages.

ZFPM1 (Zinc finger protein ZFPM1) represses the expression of [this protein] by transcriptional regulation.
  Evidence (PMID 21853041; Homo sapiens): GATA-2 induces the expression of GATA-1, which first activates its cofactor FOG-1, and then downregulates GATA-2 cooperatively with FOG-1.

FBXW7 (F-box/WD repeat-containing protein 7) destabilizes [this protein] by ubiquitination at Thr176 (HLFGFPPtPPKEVSP).
  Evidence (PMID 25670854; Homo sapiens, HEK-293 cell): Here, we demonstrate that F-box/WD repeat-containing protein 7 (Fbw7/Fbxw7), a component of Skp1, Cullin 1, F-box-containing complex (SCF)-type E3 ligase, is an E3 ligase for [this protein]. [this protein] contains a cell division control protein 4 (Cdc4) phosphodegron (CPD), a consensus motif for ubiquitylation by Fbw7, which includes Thr(176). Ectopic expression of Fbw7 destabilized [this protein] and promoted its proteasomal degradation.

SCF-FBW7 (complex: SKP1, CUL1, FBXW7) destabilizes [this protein] by ubiquitination.
  Evidence (PMID 25670854; Homo sapiens, HEK-293 cell): [this protein] contains a cell division control protein 4 (Cdc4) phosphodegron (CPD), a consensus motif for ubiquitylation by Fbw7, which includes Thr(176). Ectopic expression of Fbw7 destabilized [this protein] and promoted its proteasomal degradation. Substitution of threonine 176 to alanine in [this protein] inhibited binding with Fbw7, and the ubiquitylation and degradation of [this protein] by Fbw7 was suppressed. The CPD kinase, which mediates the phosphorylation of Thr(176), was cyclin B-cyclin-dependent kinase 1 (CDK1).

Regulated entity: GATA2
Identifier: P23769
Protein name: Endothelial transcription factor GATA-2